Candidate Homo sapiens genes, from OCR of the figure and alias matching: RHOT1, STAT3, NR3C2, USF1, SLC7A11, HCP5, GPX4, ANKS1B

Caption: The functions of non-coding RNAs that target ferroptosis and EMT in TNBC metastasis. Non-coding RNAs that target EMT/ferroptosis-related pathways or proteins can have either a favorable or unfavorable impact on the metastasis of TNBC cells. The figure was created using BioRender.com
Paper: The mechanism underlying metastasis in triple-negative breast cancer: focusing on the interplay between ferroptosis, epithelial-mesenchymal transition, and non-coding RNAs. Ziyi Chen, et al. Front Pharmacol. 2024;15(NA). PMC11774878, F4
Pathway figure: Functions of non-coding RNAs that target ferroptosis and EMT in TNBC metastasis
